Enzyme: MAP2K5
Organism: Homo sapiens
Modification: phosphorylation
Protein name: Dual specificity mitogen-activated protein kinase kinase 5

Substrates and sites (the sources may list a subunit or partner of the modifying enzyme):
MAPK7: Thr219 [HPRD, NCI-PID, PhosphoSite, REACH, Reactome, SIGNOR, Sparser, phosphoELM; PMID 11544482, 12011113, 15917464, 20667468, 25861671, 29416689, 29483645, 32023850, 34404896]; Tyr221 [HPRD, NCI-PID, PhosphoSite, REACH, Reactome, SIGNOR, phosphoELM; PMID 11544482, 12011113, 15917464, 20667468, 29483645, 32023850, 34404896]